De-novo NAD+ synthesis regulates SIRT1-FOXO1 apoptotic pathway in response to NQO1 substrates in lung cancer cells
De-novo NAD+ synthesis regulates SIRT1-FOXO1 apoptotic pathway in response to NQO1 substrates in lung cancer cells. Huiying Liu, et al. Oncotarget. 2016 Sep 20;7(38):62503-62519. PMC5308742, F8

NQO1 activation induces rapid downregulation of LAT1, resulting in decreased de-novo NAD+synthesis, together with PARP-1 hyperactivation to induce a rapid depletion of intracellular NAD+. Because SIRT1 relies on NAD+ for the deacetylation reaction, the reduced NAD+ results in the repression of SIRT1 activity, leading to the increased accumulation of acetylated FOXO1 which translocates to the nuclear to transcriptionally activate apoptotic signaling.

Text mining of the figure suggests these Homo sapiens genes: QPRT, NAMPT, SIRT1, FOXO1, BCL6
Text mining of the figure suggests these Mus musculus genes: oh, Qprt, Nampt, Sirt1, Foxo1, Bcl6, Fasl
